Curated chemical-gene interactions, Comparative Toxicogenomics Database
Organism: Homo sapiens

The compound results in decreased activity of protein:
- KCNH2 (PMID 28551711)

Compound: proroxan (MeSH C009143)
